AZU1: innate immunity interactions
Curated in InnateDB. Organism: Homo sapiens.

- AZU1 interacts with ELANE (physical association). two hybrid, PMID 19506020
- AZU1 physically interacts with PITX3 (physical interaction). proximity enzyme linked immunosorbent assay, PMID 22278372; surface plasmon resonance array, PMID 22278372
- Complex of 103 interactors (physical association). anti bait coimmunoprecipitation, peripheral blood, PMID 22278372